Curated chemical-gene interactions, Comparative Toxicogenomics Database (part 10 of 110)
Organism: Homo sapiens

- [NOG protein co-treated with entinostat co-treated with the compound co-treated with 4-(5-benzo(1,3)dioxol-5-yl-4-pyridin-2-yl-1H-imidazol-2-yl)benzamide] results in decreased expression of BEST4 mRNA (PMID 27188386)
- [NOG protein co-treated with mercuric bromide co-treated with the compound co-treated with 4-(5-benzo(1,3)dioxol-5-yl-4-pyridin-2-yl-1H-imidazol-2-yl)benzamide] results in decreased expression of BEST4 mRNA (PMID 27188386)
- [NOG protein co-treated with Panobinostat co-treated with the compound co-treated with 4-(5-benzo(1,3)dioxol-5-yl-4-pyridin-2-yl-1H-imidazol-2-yl)benzamide] results in decreased expression of BEST4 mRNA (PMID 27188386)
- [NOG protein co-treated with p-Chloromercuribenzoic Acid co-treated with the compound co-treated with 4-(5-benzo(1,3)dioxol-5-yl-4-pyridin-2-yl-1H-imidazol-2-yl)benzamide] results in decreased expression of BEST4 mRNA (PMID 27188386)
- [NOG protein co-treated with Phenylmercuric Acetate co-treated with the compound co-treated with 4-(5-benzo(1,3)dioxol-5-yl-4-pyridin-2-yl-1H-imidazol-2-yl)benzamide] results in decreased expression of BEST4 mRNA (PMID 27188386)
- [NOG protein co-treated with Valproic Acid co-treated with the compound co-treated with 4-(5-benzo(1,3)dioxol-5-yl-4-pyridin-2-yl-1H-imidazol-2-yl)benzamide] results in decreased expression of BEST4 mRNA (PMID 27188386)
- [NOG protein co-treated with Phenylmercuric Acetate co-treated with the compound co-treated with 4-(5-benzo(1,3)dioxol-5-yl-4-pyridin-2-yl-1H-imidazol-2-yl)benzamide] results in decreased expression of BEX1 mRNA (PMID 27188386)
- [NOG protein co-treated with Valproic Acid co-treated with the compound co-treated with 4-(5-benzo(1,3)dioxol-5-yl-4-pyridin-2-yl-1H-imidazol-2-yl)benzamide] results in increased expression of BEX1 mRNA (PMID 27188386)
- [NOG protein co-treated with trichostatin A co-treated with the compound co-treated with 4-(5-benzo(1,3)dioxol-5-yl-4-pyridin-2-yl-1H-imidazol-2-yl)benzamide] results in decreased expression of BEX2 mRNA (PMID 27188386)
- [NOG protein co-treated with Valproic Acid co-treated with the compound co-treated with 4-(5-benzo(1,3)dioxol-5-yl-4-pyridin-2-yl-1H-imidazol-2-yl)benzamide] results in increased expression of BEX2 mRNA (PMID 27188386)
- [NOG protein co-treated with belinostat co-treated with the compound co-treated with 4-(5-benzo(1,3)dioxol-5-yl-4-pyridin-2-yl-1H-imidazol-2-yl)benzamide] results in increased expression of BEX5 mRNA (PMID 27188386)
- [NOG protein co-treated with entinostat co-treated with the compound co-treated with 4-(5-benzo(1,3)dioxol-5-yl-4-pyridin-2-yl-1H-imidazol-2-yl)benzamide] results in increased expression of BEX5 mRNA (PMID 27188386)
- [NOG protein co-treated with Panobinostat co-treated with the compound co-treated with 4-(5-benzo(1,3)dioxol-5-yl-4-pyridin-2-yl-1H-imidazol-2-yl)benzamide] results in increased expression of BEX5 mRNA (PMID 27188386)
- [NOG protein co-treated with Valproic Acid co-treated with the compound co-treated with 4-(5-benzo(1,3)dioxol-5-yl-4-pyridin-2-yl-1H-imidazol-2-yl)benzamide] results in increased expression of BEX5 mRNA (PMID 27188386)
- the compound inhibits the reaction [[Dexamethasone co-treated with ascorbate-2-phosphate co-treated with beta-glycerophosphoric acid] results in increased expression of BGLAP mRNA] (PMID 23111315)
- [NOG protein co-treated with Valproic Acid co-treated with the compound co-treated with 4-(5-benzo(1,3)dioxol-5-yl-4-pyridin-2-yl-1H-imidazol-2-yl)benzamide] results in decreased expression of BGLAP mRNA (PMID 27188386)
- [NOG protein co-treated with Phenylmercuric Acetate co-treated with the compound co-treated with 4-(5-benzo(1,3)dioxol-5-yl-4-pyridin-2-yl-1H-imidazol-2-yl)benzamide] results in increased expression of BGN mRNA (PMID 27188386)
- [NOG protein co-treated with trichostatin A co-treated with the compound co-treated with 4-(5-benzo(1,3)dioxol-5-yl-4-pyridin-2-yl-1H-imidazol-2-yl)benzamide] results in increased expression of BGN mRNA (PMID 27188386)
- [NOG protein co-treated with Valproic Acid co-treated with the compound co-treated with 4-(5-benzo(1,3)dioxol-5-yl-4-pyridin-2-yl-1H-imidazol-2-yl)benzamide] results in increased expression of BGN mRNA (PMID 27188386)
- [NOG protein co-treated with mercuric bromide co-treated with the compound co-treated with 4-(5-benzo(1,3)dioxol-5-yl-4-pyridin-2-yl-1H-imidazol-2-yl)benzamide] results in increased expression of BHLHE40 mRNA (PMID 27188386)
- [NOG protein co-treated with Panobinostat co-treated with the compound co-treated with 4-(5-benzo(1,3)dioxol-5-yl-4-pyridin-2-yl-1H-imidazol-2-yl)benzamide] results in increased expression of BHLHE40 mRNA (PMID 27188386)
- [NOG protein co-treated with p-Chloromercuribenzoic Acid co-treated with the compound co-treated with 4-(5-benzo(1,3)dioxol-5-yl-4-pyridin-2-yl-1H-imidazol-2-yl)benzamide] results in increased expression of BHLHE40 mRNA (PMID 27188386)
- [NOG protein co-treated with Phenylmercuric Acetate co-treated with the compound co-treated with 4-(5-benzo(1,3)dioxol-5-yl-4-pyridin-2-yl-1H-imidazol-2-yl)benzamide] results in increased expression of BHLHE40 mRNA (PMID 27188386)
- [NOG protein co-treated with trichostatin A co-treated with the compound co-treated with 4-(5-benzo(1,3)dioxol-5-yl-4-pyridin-2-yl-1H-imidazol-2-yl)benzamide] results in increased expression of BHLHE40 mRNA (PMID 27188386)
- [NOG protein co-treated with Valproic Acid co-treated with the compound co-treated with 4-(5-benzo(1,3)dioxol-5-yl-4-pyridin-2-yl-1H-imidazol-2-yl)benzamide] results in increased expression of BHLHE40 mRNA (PMID 27188386)
- [NOG protein co-treated with Phenylmercuric Acetate co-treated with the compound co-treated with 4-(5-benzo(1,3)dioxol-5-yl-4-pyridin-2-yl-1H-imidazol-2-yl)benzamide] results in increased expression of BHLHE41 mRNA (PMID 27188386)
- [NOG protein co-treated with Valproic Acid co-treated with the compound co-treated with 4-(5-benzo(1,3)dioxol-5-yl-4-pyridin-2-yl-1H-imidazol-2-yl)benzamide] results in increased expression of BHMT mRNA (PMID 27188386)
- [NOG protein co-treated with Phenylmercuric Acetate co-treated with the compound co-treated with 4-(5-benzo(1,3)dioxol-5-yl-4-pyridin-2-yl-1H-imidazol-2-yl)benzamide] results in increased expression of BICC1 mRNA (PMID 27188386)
- [NOG protein co-treated with Valproic Acid co-treated with the compound co-treated with 4-(5-benzo(1,3)dioxol-5-yl-4-pyridin-2-yl-1H-imidazol-2-yl)benzamide] results in increased expression of BICC1 mRNA (PMID 27188386)
- [NOG protein co-treated with entinostat co-treated with the compound co-treated with 4-(5-benzo(1,3)dioxol-5-yl-4-pyridin-2-yl-1H-imidazol-2-yl)benzamide] results in increased expression of BICD1 mRNA (PMID 27188386)
- [NOG protein co-treated with Phenylmercuric Acetate co-treated with the compound co-treated with 4-(5-benzo(1,3)dioxol-5-yl-4-pyridin-2-yl-1H-imidazol-2-yl)benzamide] results in decreased expression of BICD1 mRNA (PMID 27188386)
- [NOG protein co-treated with Valproic Acid co-treated with the compound co-treated with 4-(5-benzo(1,3)dioxol-5-yl-4-pyridin-2-yl-1H-imidazol-2-yl)benzamide] results in decreased expression of BICD1 mRNA (PMID 27188386)
- [NOG protein co-treated with Mercuric Chloride co-treated with the compound co-treated with 4-(5-benzo(1,3)dioxol-5-yl-4-pyridin-2-yl-1H-imidazol-2-yl)benzamide] results in decreased expression of BICDL1 mRNA (PMID 27188386)
- [NOG protein co-treated with Valproic Acid co-treated with the compound co-treated with 4-(5-benzo(1,3)dioxol-5-yl-4-pyridin-2-yl-1H-imidazol-2-yl)benzamide] results in increased expression of BICDL1 mRNA (PMID 27188386)
- [NOG protein co-treated with Valproic Acid co-treated with the compound co-treated with 4-(5-benzo(1,3)dioxol-5-yl-4-pyridin-2-yl-1H-imidazol-2-yl)benzamide] results in increased expression of BICDL2 mRNA (PMID 27188386)
- [NOG protein co-treated with Phenylmercuric Acetate co-treated with the compound co-treated with 4-(5-benzo(1,3)dioxol-5-yl-4-pyridin-2-yl-1H-imidazol-2-yl)benzamide] results in decreased expression of BICRAL mRNA (PMID 27188386)
- [NOG protein co-treated with Valproic Acid co-treated with the compound co-treated with 4-(5-benzo(1,3)dioxol-5-yl-4-pyridin-2-yl-1H-imidazol-2-yl)benzamide] results in decreased expression of BICRAL mRNA (PMID 27188386)
- [NOG protein co-treated with Phenylmercuric Acetate co-treated with the compound co-treated with 4-(5-benzo(1,3)dioxol-5-yl-4-pyridin-2-yl-1H-imidazol-2-yl)benzamide] results in increased expression of BID mRNA (PMID 27188386)
- [NOG protein co-treated with p-Chloromercuribenzoic Acid co-treated with the compound co-treated with 4-(5-benzo(1,3)dioxol-5-yl-4-pyridin-2-yl-1H-imidazol-2-yl)benzamide] results in increased expression of BIK mRNA (PMID 27188386)
- [NOG protein co-treated with trichostatin A co-treated with the compound co-treated with 4-(5-benzo(1,3)dioxol-5-yl-4-pyridin-2-yl-1H-imidazol-2-yl)benzamide] results in increased expression of BIRC3 mRNA (PMID 27188386)
- [NOG protein co-treated with Vorinostat co-treated with the compound co-treated with 4-(5-benzo(1,3)dioxol-5-yl-4-pyridin-2-yl-1H-imidazol-2-yl)benzamide] results in increased expression of BIRC3 mRNA (PMID 27188386)
- [NOG protein co-treated with Phenylmercuric Acetate co-treated with the compound co-treated with 4-(5-benzo(1,3)dioxol-5-yl-4-pyridin-2-yl-1H-imidazol-2-yl)benzamide] results in decreased expression of BIRC5 mRNA (PMID 27188386)
- [NOG protein co-treated with trichostatin A co-treated with the compound co-treated with 4-(5-benzo(1,3)dioxol-5-yl-4-pyridin-2-yl-1H-imidazol-2-yl)benzamide] results in increased expression of BIVM mRNA (PMID 27188386)
- [NOG protein co-treated with trichostatin A co-treated with the compound co-treated with 4-(5-benzo(1,3)dioxol-5-yl-4-pyridin-2-yl-1H-imidazol-2-yl)benzamide] results in decreased expression of BLCAP mRNA (PMID 27188386)
- [NOG protein co-treated with p-Chloromercuribenzoic Acid co-treated with the compound co-treated with 4-(5-benzo(1,3)dioxol-5-yl-4-pyridin-2-yl-1H-imidazol-2-yl)benzamide] results in decreased expression of BLOC1S5 mRNA (PMID 27188386)
- [NOG protein co-treated with Phenylmercuric Acetate co-treated with the compound co-treated with 4-(5-benzo(1,3)dioxol-5-yl-4-pyridin-2-yl-1H-imidazol-2-yl)benzamide] results in decreased expression of BLOC1S5 mRNA (PMID 27188386)
- [NOG protein co-treated with trichostatin A co-treated with the compound co-treated with 4-(5-benzo(1,3)dioxol-5-yl-4-pyridin-2-yl-1H-imidazol-2-yl)benzamide] results in decreased expression of BLVRA mRNA (PMID 27188386)
- [NOG protein co-treated with entinostat co-treated with the compound co-treated with 4-(5-benzo(1,3)dioxol-5-yl-4-pyridin-2-yl-1H-imidazol-2-yl)benzamide] results in increased expression of BLVRB mRNA (PMID 27188386)
- [NOG protein co-treated with p-Chloromercuribenzoic Acid co-treated with the compound co-treated with 4-(5-benzo(1,3)dioxol-5-yl-4-pyridin-2-yl-1H-imidazol-2-yl)benzamide] results in increased expression of BLVRB mRNA (PMID 27188386)
- [NOG protein co-treated with Valproic Acid co-treated with the compound co-treated with 4-(5-benzo(1,3)dioxol-5-yl-4-pyridin-2-yl-1H-imidazol-2-yl)benzamide] results in increased expression of BLVRB mRNA (PMID 27188386)
- [NOG protein co-treated with Valproic Acid co-treated with the compound co-treated with 4-(5-benzo(1,3)dioxol-5-yl-4-pyridin-2-yl-1H-imidazol-2-yl)benzamide] results in increased expression of BMAL1 mRNA (PMID 27188386)
- [NOG protein co-treated with trichostatin A co-treated with the compound co-treated with 4-(5-benzo(1,3)dioxol-5-yl-4-pyridin-2-yl-1H-imidazol-2-yl)benzamide] results in decreased expression of BMERB1 mRNA (PMID 27188386)
- [NOG protein co-treated with entinostat co-treated with the compound co-treated with 4-(5-benzo(1,3)dioxol-5-yl-4-pyridin-2-yl-1H-imidazol-2-yl)benzamide] results in increased expression of BMP2 mRNA (PMID 27188386)
- [NOG protein co-treated with Panobinostat co-treated with the compound co-treated with 4-(5-benzo(1,3)dioxol-5-yl-4-pyridin-2-yl-1H-imidazol-2-yl)benzamide] results in increased expression of BMP2 mRNA (PMID 27188386)
- [NOG protein co-treated with trichostatin A co-treated with the compound co-treated with 4-(5-benzo(1,3)dioxol-5-yl-4-pyridin-2-yl-1H-imidazol-2-yl)benzamide] results in increased expression of BMP2 mRNA (PMID 27188386)
- [NOG protein co-treated with Valproic Acid co-treated with the compound co-treated with 4-(5-benzo(1,3)dioxol-5-yl-4-pyridin-2-yl-1H-imidazol-2-yl)benzamide] results in increased expression of BMP2 mRNA (PMID 27188386)
- [NOG protein co-treated with Vorinostat co-treated with the compound co-treated with 4-(5-benzo(1,3)dioxol-5-yl-4-pyridin-2-yl-1H-imidazol-2-yl)benzamide] results in increased expression of BMP2 mRNA (PMID 27188386)
- [NOG protein co-treated with mercuric bromide co-treated with the compound co-treated with 4-(5-benzo(1,3)dioxol-5-yl-4-pyridin-2-yl-1H-imidazol-2-yl)benzamide] results in increased expression of BMP4 mRNA (PMID 27188386)
- [NOG protein co-treated with Panobinostat co-treated with the compound co-treated with 4-(5-benzo(1,3)dioxol-5-yl-4-pyridin-2-yl-1H-imidazol-2-yl)benzamide] results in increased expression of BMP4 mRNA (PMID 27188386)
- [NOG protein co-treated with Phenylmercuric Acetate co-treated with the compound co-treated with 4-(5-benzo(1,3)dioxol-5-yl-4-pyridin-2-yl-1H-imidazol-2-yl)benzamide] results in increased expression of BMP4 mRNA (PMID 27188386)
- [NOG protein co-treated with trichostatin A co-treated with the compound co-treated with 4-(5-benzo(1,3)dioxol-5-yl-4-pyridin-2-yl-1H-imidazol-2-yl)benzamide] results in increased expression of BMP4 mRNA (PMID 27188386)
- [NOG protein co-treated with Valproic Acid co-treated with the compound co-treated with 4-(5-benzo(1,3)dioxol-5-yl-4-pyridin-2-yl-1H-imidazol-2-yl)benzamide] results in increased expression of BMP4 mRNA (PMID 27188386)
- [NOG protein co-treated with belinostat co-treated with the compound co-treated with 4-(5-benzo(1,3)dioxol-5-yl-4-pyridin-2-yl-1H-imidazol-2-yl)benzamide] results in increased expression of BMP5 mRNA (PMID 27188386)
- [NOG protein co-treated with entinostat co-treated with the compound co-treated with 4-(5-benzo(1,3)dioxol-5-yl-4-pyridin-2-yl-1H-imidazol-2-yl)benzamide] results in increased expression of BMP5 mRNA (PMID 27188386)
- [NOG protein co-treated with mercuric bromide co-treated with the compound co-treated with 4-(5-benzo(1,3)dioxol-5-yl-4-pyridin-2-yl-1H-imidazol-2-yl)benzamide] results in increased expression of BMP5 mRNA (PMID 27188386)
- [NOG protein co-treated with Panobinostat co-treated with the compound co-treated with 4-(5-benzo(1,3)dioxol-5-yl-4-pyridin-2-yl-1H-imidazol-2-yl)benzamide] results in increased expression of BMP5 mRNA (PMID 27188386)
- [NOG protein co-treated with p-Chloromercuribenzoic Acid co-treated with the compound co-treated with 4-(5-benzo(1,3)dioxol-5-yl-4-pyridin-2-yl-1H-imidazol-2-yl)benzamide] results in increased expression of BMP5 mRNA (PMID 27188386)
- [NOG protein co-treated with Phenylmercuric Acetate co-treated with the compound co-treated with 4-(5-benzo(1,3)dioxol-5-yl-4-pyridin-2-yl-1H-imidazol-2-yl)benzamide] results in increased expression of BMP5 mRNA (PMID 27188386)
- [NOG protein co-treated with trichostatin A co-treated with the compound co-treated with 4-(5-benzo(1,3)dioxol-5-yl-4-pyridin-2-yl-1H-imidazol-2-yl)benzamide] results in increased expression of BMP5 mRNA (PMID 27188386)
- [NOG protein co-treated with Valproic Acid co-treated with the compound co-treated with 4-(5-benzo(1,3)dioxol-5-yl-4-pyridin-2-yl-1H-imidazol-2-yl)benzamide] results in increased expression of BMP5 mRNA (PMID 27188386)
- [NOG protein co-treated with Vorinostat co-treated with the compound co-treated with 4-(5-benzo(1,3)dioxol-5-yl-4-pyridin-2-yl-1H-imidazol-2-yl)benzamide] results in increased expression of BMP5 mRNA (PMID 27188386)
- the compound inhibits the reaction [BMP6 protein results in increased expression of HAMP mRNA] (PMID 25633564)
- the compound inhibits the reaction [BMP6 protein results in increased secretion of HAMP protein modified form] (PMID 25633564)
- [NOG protein co-treated with mercuric bromide co-treated with the compound co-treated with 4-(5-benzo(1,3)dioxol-5-yl-4-pyridin-2-yl-1H-imidazol-2-yl)benzamide] results in increased expression of BMP6 mRNA (PMID 27188386)
- [NOG protein co-treated with p-Chloromercuribenzoic Acid co-treated with the compound co-treated with 4-(5-benzo(1,3)dioxol-5-yl-4-pyridin-2-yl-1H-imidazol-2-yl)benzamide] results in increased expression of BMP6 mRNA (PMID 27188386)
- [NOG protein co-treated with entinostat co-treated with the compound co-treated with 4-(5-benzo(1,3)dioxol-5-yl-4-pyridin-2-yl-1H-imidazol-2-yl)benzamide] results in increased expression of BMP7 mRNA (PMID 27188386)
- [NOG protein co-treated with mercuric bromide co-treated with the compound co-treated with 4-(5-benzo(1,3)dioxol-5-yl-4-pyridin-2-yl-1H-imidazol-2-yl)benzamide] results in increased expression of BMP7 mRNA (PMID 27188386)
- [NOG protein co-treated with Panobinostat co-treated with the compound co-treated with 4-(5-benzo(1,3)dioxol-5-yl-4-pyridin-2-yl-1H-imidazol-2-yl)benzamide] results in increased expression of BMP7 mRNA (PMID 27188386)
- [NOG protein co-treated with Phenylmercuric Acetate co-treated with the compound co-treated with 4-(5-benzo(1,3)dioxol-5-yl-4-pyridin-2-yl-1H-imidazol-2-yl)benzamide] results in increased expression of BMP7 mRNA (PMID 27188386)
- [NOG protein co-treated with trichostatin A co-treated with the compound co-treated with 4-(5-benzo(1,3)dioxol-5-yl-4-pyridin-2-yl-1H-imidazol-2-yl)benzamide] results in increased expression of BMP7 mRNA (PMID 27188386)
- [NOG protein co-treated with Valproic Acid co-treated with the compound co-treated with 4-(5-benzo(1,3)dioxol-5-yl-4-pyridin-2-yl-1H-imidazol-2-yl)benzamide] results in increased expression of BMP7 mRNA (PMID 27188386)
- [NOG protein co-treated with belinostat co-treated with the compound co-treated with 4-(5-benzo(1,3)dioxol-5-yl-4-pyridin-2-yl-1H-imidazol-2-yl)benzamide] results in increased expression of BMPER mRNA (PMID 27188386)
- [NOG protein co-treated with entinostat co-treated with the compound co-treated with 4-(5-benzo(1,3)dioxol-5-yl-4-pyridin-2-yl-1H-imidazol-2-yl)benzamide] results in increased expression of BMPER mRNA (PMID 27188386)
- [NOG protein co-treated with Panobinostat co-treated with the compound co-treated with 4-(5-benzo(1,3)dioxol-5-yl-4-pyridin-2-yl-1H-imidazol-2-yl)benzamide] results in increased expression of BMPER mRNA (PMID 27188386)
- [NOG protein co-treated with trichostatin A co-treated with the compound co-treated with 4-(5-benzo(1,3)dioxol-5-yl-4-pyridin-2-yl-1H-imidazol-2-yl)benzamide] results in increased expression of BMPER mRNA (PMID 27188386)
- [NOG protein co-treated with Valproic Acid co-treated with the compound co-treated with 4-(5-benzo(1,3)dioxol-5-yl-4-pyridin-2-yl-1H-imidazol-2-yl)benzamide] results in increased expression of BMPER mRNA (PMID 27188386)
- [NOG protein co-treated with entinostat co-treated with the compound co-treated with 4-(5-benzo(1,3)dioxol-5-yl-4-pyridin-2-yl-1H-imidazol-2-yl)benzamide] results in decreased expression of BMPR1B mRNA (PMID 27188386)
- [NOG protein co-treated with Phenylmercuric Acetate co-treated with the compound co-treated with 4-(5-benzo(1,3)dioxol-5-yl-4-pyridin-2-yl-1H-imidazol-2-yl)benzamide] results in increased expression of BMPR1B mRNA (PMID 27188386)
- [NOG protein co-treated with Valproic Acid co-treated with the compound co-treated with 4-(5-benzo(1,3)dioxol-5-yl-4-pyridin-2-yl-1H-imidazol-2-yl)benzamide] results in increased expression of BMPR1B mRNA (PMID 27188386)
- [NOG protein co-treated with Phenylmercuric Acetate co-treated with the compound co-treated with 4-(5-benzo(1,3)dioxol-5-yl-4-pyridin-2-yl-1H-imidazol-2-yl)benzamide] results in increased expression of BMPR2 mRNA (PMID 27188386)
- [NOG protein co-treated with mercuric bromide co-treated with the compound co-treated with 4-(5-benzo(1,3)dioxol-5-yl-4-pyridin-2-yl-1H-imidazol-2-yl)benzamide] results in increased expression of BNC1 mRNA (PMID 27188386)
- [NOG protein co-treated with Phenylmercuric Acetate co-treated with the compound co-treated with 4-(5-benzo(1,3)dioxol-5-yl-4-pyridin-2-yl-1H-imidazol-2-yl)benzamide] results in increased expression of BNC1 mRNA (PMID 27188386)
- [NOG protein co-treated with Valproic Acid co-treated with the compound co-treated with 4-(5-benzo(1,3)dioxol-5-yl-4-pyridin-2-yl-1H-imidazol-2-yl)benzamide] results in increased expression of BNC1 mRNA (PMID 27188386)
- [NOG protein co-treated with belinostat co-treated with the compound co-treated with 4-(5-benzo(1,3)dioxol-5-yl-4-pyridin-2-yl-1H-imidazol-2-yl)benzamide] results in increased expression of BNC2 mRNA (PMID 27188386)
- [NOG protein co-treated with entinostat co-treated with the compound co-treated with 4-(5-benzo(1,3)dioxol-5-yl-4-pyridin-2-yl-1H-imidazol-2-yl)benzamide] results in increased expression of BNC2 mRNA (PMID 27188386)
- [NOG protein co-treated with Panobinostat co-treated with the compound co-treated with 4-(5-benzo(1,3)dioxol-5-yl-4-pyridin-2-yl-1H-imidazol-2-yl)benzamide] results in increased expression of BNC2 mRNA (PMID 27188386)
- [NOG protein co-treated with Phenylmercuric Acetate co-treated with the compound co-treated with 4-(5-benzo(1,3)dioxol-5-yl-4-pyridin-2-yl-1H-imidazol-2-yl)benzamide] results in increased expression of BNC2 mRNA (PMID 27188386)
- [NOG protein co-treated with Valproic Acid co-treated with the compound co-treated with 4-(5-benzo(1,3)dioxol-5-yl-4-pyridin-2-yl-1H-imidazol-2-yl)benzamide] results in increased expression of BNC2 mRNA (PMID 27188386)
- [NOG protein co-treated with Vorinostat co-treated with the compound co-treated with 4-(5-benzo(1,3)dioxol-5-yl-4-pyridin-2-yl-1H-imidazol-2-yl)benzamide] results in increased expression of BNC2 mRNA (PMID 27188386)
- [NOG protein co-treated with Valproic Acid co-treated with the compound co-treated with 4-(5-benzo(1,3)dioxol-5-yl-4-pyridin-2-yl-1H-imidazol-2-yl)benzamide] results in increased expression of BNIP3 mRNA (PMID 27188386)
- [NOG protein co-treated with mercuric bromide co-treated with the compound co-treated with 4-(5-benzo(1,3)dioxol-5-yl-4-pyridin-2-yl-1H-imidazol-2-yl)benzamide] results in increased expression of BNIPL mRNA (PMID 27188386)
- [NOG protein co-treated with Panobinostat co-treated with the compound co-treated with 4-(5-benzo(1,3)dioxol-5-yl-4-pyridin-2-yl-1H-imidazol-2-yl)benzamide] results in increased expression of BNIPL mRNA (PMID 27188386)
- [NOG protein co-treated with Phenylmercuric Acetate co-treated with the compound co-treated with 4-(5-benzo(1,3)dioxol-5-yl-4-pyridin-2-yl-1H-imidazol-2-yl)benzamide] results in increased expression of BNIPL mRNA (PMID 27188386)
- [NOG protein co-treated with trichostatin A co-treated with the compound co-treated with 4-(5-benzo(1,3)dioxol-5-yl-4-pyridin-2-yl-1H-imidazol-2-yl)benzamide] results in increased expression of BNIPL mRNA (PMID 27188386)
- [NOG protein co-treated with Valproic Acid co-treated with the compound co-treated with 4-(5-benzo(1,3)dioxol-5-yl-4-pyridin-2-yl-1H-imidazol-2-yl)benzamide] results in increased expression of BNIPL mRNA (PMID 27188386)
- [NOG protein co-treated with mercuric bromide co-treated with the compound co-treated with 4-(5-benzo(1,3)dioxol-5-yl-4-pyridin-2-yl-1H-imidazol-2-yl)benzamide] results in decreased expression of BOC mRNA (PMID 27188386)
- [NOG protein co-treated with Panobinostat co-treated with the compound co-treated with 4-(5-benzo(1,3)dioxol-5-yl-4-pyridin-2-yl-1H-imidazol-2-yl)benzamide] results in increased expression of BOC mRNA (PMID 27188386)
- [NOG protein co-treated with Phenylmercuric Acetate co-treated with the compound co-treated with 4-(5-benzo(1,3)dioxol-5-yl-4-pyridin-2-yl-1H-imidazol-2-yl)benzamide] results in decreased expression of BOC mRNA (PMID 27188386)
- [NOG protein co-treated with Phenylmercuric Acetate co-treated with the compound co-treated with 4-(5-benzo(1,3)dioxol-5-yl-4-pyridin-2-yl-1H-imidazol-2-yl)benzamide] results in increased expression of BOK mRNA (PMID 27188386)
- [NOG protein co-treated with Valproic Acid co-treated with the compound co-treated with 4-(5-benzo(1,3)dioxol-5-yl-4-pyridin-2-yl-1H-imidazol-2-yl)benzamide] results in increased expression of BOK mRNA (PMID 27188386)
- [NOG protein co-treated with Vorinostat co-treated with the compound co-treated with 4-(5-benzo(1,3)dioxol-5-yl-4-pyridin-2-yl-1H-imidazol-2-yl)benzamide] results in increased expression of BOK mRNA (PMID 27188386)
- [NOG protein co-treated with belinostat co-treated with the compound co-treated with 4-(5-benzo(1,3)dioxol-5-yl-4-pyridin-2-yl-1H-imidazol-2-yl)benzamide] results in increased expression of BORCS8 mRNA (PMID 27188386)
- [NOG protein co-treated with Valproic Acid co-treated with the compound co-treated with 4-(5-benzo(1,3)dioxol-5-yl-4-pyridin-2-yl-1H-imidazol-2-yl)benzamide] results in increased expression of BORCS8 mRNA (PMID 27188386)
- [NOG protein co-treated with Phenylmercuric Acetate co-treated with the compound co-treated with 4-(5-benzo(1,3)dioxol-5-yl-4-pyridin-2-yl-1H-imidazol-2-yl)benzamide] results in increased expression of BPNT2 mRNA (PMID 27188386)
- [NOG protein co-treated with Valproic Acid co-treated with the compound co-treated with 4-(5-benzo(1,3)dioxol-5-yl-4-pyridin-2-yl-1H-imidazol-2-yl)benzamide] results in increased expression of BPNT2 mRNA (PMID 27188386)
- [NOG protein co-treated with Phenylmercuric Acetate co-treated with the compound co-treated with 4-(5-benzo(1,3)dioxol-5-yl-4-pyridin-2-yl-1H-imidazol-2-yl)benzamide] results in decreased expression of BPTF mRNA (PMID 27188386)
- [NOG protein co-treated with trichostatin A co-treated with the compound co-treated with 4-(5-benzo(1,3)dioxol-5-yl-4-pyridin-2-yl-1H-imidazol-2-yl)benzamide] results in decreased expression of BPTF mRNA (PMID 27188386)
- [NOG protein co-treated with Valproic Acid co-treated with the compound co-treated with 4-(5-benzo(1,3)dioxol-5-yl-4-pyridin-2-yl-1H-imidazol-2-yl)benzamide] results in decreased expression of BPTF mRNA (PMID 27188386)
- [NOG protein co-treated with Valproic Acid co-treated with the compound co-treated with 4-(5-benzo(1,3)dioxol-5-yl-4-pyridin-2-yl-1H-imidazol-2-yl)benzamide] results in decreased expression of BRD1 mRNA (PMID 27188386)
- [NOG protein co-treated with Phenylmercuric Acetate co-treated with the compound co-treated with 4-(5-benzo(1,3)dioxol-5-yl-4-pyridin-2-yl-1H-imidazol-2-yl)benzamide] results in decreased expression of BRD3 mRNA (PMID 27188386)
- [NOG protein co-treated with Phenylmercuric Acetate co-treated with the compound co-treated with 4-(5-benzo(1,3)dioxol-5-yl-4-pyridin-2-yl-1H-imidazol-2-yl)benzamide] results in decreased expression of BRD3OS mRNA (PMID 27188386)
- [NOG protein co-treated with methylmercuric chloride co-treated with the compound co-treated with 4-(5-benzo(1,3)dioxol-5-yl-4-pyridin-2-yl-1H-imidazol-2-yl)benzamide] results in increased expression of BRD4 mRNA (PMID 27188386)
- [NOG protein co-treated with entinostat co-treated with the compound co-treated with 4-(5-benzo(1,3)dioxol-5-yl-4-pyridin-2-yl-1H-imidazol-2-yl)benzamide] results in increased expression of BRI3BP mRNA (PMID 27188386)
- [NOG protein co-treated with Valproic Acid co-treated with the compound co-treated with 4-(5-benzo(1,3)dioxol-5-yl-4-pyridin-2-yl-1H-imidazol-2-yl)benzamide] results in increased expression of BRI3BP mRNA (PMID 27188386)
- [NOG protein co-treated with entinostat co-treated with the compound co-treated with 4-(5-benzo(1,3)dioxol-5-yl-4-pyridin-2-yl-1H-imidazol-2-yl)benzamide] results in increased expression of BRINP1 mRNA (PMID 27188386)
- [NOG protein co-treated with Panobinostat co-treated with the compound co-treated with 4-(5-benzo(1,3)dioxol-5-yl-4-pyridin-2-yl-1H-imidazol-2-yl)benzamide] results in increased expression of BRINP1 mRNA (PMID 27188386)
- [NOG protein co-treated with Valproic Acid co-treated with the compound co-treated with 4-(5-benzo(1,3)dioxol-5-yl-4-pyridin-2-yl-1H-imidazol-2-yl)benzamide] results in increased expression of BRINP1 mRNA (PMID 27188386)
- [NOG protein co-treated with Panobinostat co-treated with the compound co-treated with 4-(5-benzo(1,3)dioxol-5-yl-4-pyridin-2-yl-1H-imidazol-2-yl)benzamide] results in decreased expression of BRIP1 mRNA (PMID 27188386)
- [NOG protein co-treated with Valproic Acid co-treated with the compound co-treated with 4-(5-benzo(1,3)dioxol-5-yl-4-pyridin-2-yl-1H-imidazol-2-yl)benzamide] results in decreased expression of BRPF3 mRNA (PMID 27188386)
- [NOG protein co-treated with Phenylmercuric Acetate co-treated with the compound co-treated with 4-(5-benzo(1,3)dioxol-5-yl-4-pyridin-2-yl-1H-imidazol-2-yl)benzamide] results in decreased expression of BRWD1 mRNA (PMID 27188386)
- [NOG protein co-treated with Valproic Acid co-treated with the compound co-treated with 4-(5-benzo(1,3)dioxol-5-yl-4-pyridin-2-yl-1H-imidazol-2-yl)benzamide] results in decreased expression of BRWD1 mRNA (PMID 27188386)
- [NOG protein co-treated with belinostat co-treated with the compound co-treated with 4-(5-benzo(1,3)dioxol-5-yl-4-pyridin-2-yl-1H-imidazol-2-yl)benzamide] results in increased expression of BSPRY mRNA (PMID 27188386)
- [NOG protein co-treated with entinostat co-treated with the compound co-treated with 4-(5-benzo(1,3)dioxol-5-yl-4-pyridin-2-yl-1H-imidazol-2-yl)benzamide] results in increased expression of BSPRY mRNA (PMID 27188386)
- [NOG protein co-treated with mercuric bromide co-treated with the compound co-treated with 4-(5-benzo(1,3)dioxol-5-yl-4-pyridin-2-yl-1H-imidazol-2-yl)benzamide] results in increased expression of BSPRY mRNA (PMID 27188386)

Compound: dorsomorphin (MeSH C516138)
